Working model for ADAM10 in lung cancer
ADAM10 is a key player in the diagnosis, prognosis and metastasis of non-small cell lung cancer (NSCLC). Wenqian Zhang, et al. J Cancer. 2025;16(5). PMC11843235, F6

Working model for ADAM10 in lung cancer. ADAM10 is overexpressed in lung cancer, resulting in an overall increase in its activity and cleavage of oncogenic substrates such as Notch1, N-cadherin, and E-cadherin, which increases in MMP9 and Vimentin levels. The enhanced activation of the Notch signaling pathway also occurs and ultimately contributes to the EMT development in NSCLC. Note: The figure was drawn with BioRender web-based tool with permission (https://BioRender.com), publication license number: MG27UDUXF4

Candidate Homo sapiens genes, from OCR of the figure and alias matching: CDH2, CDH1, MMP9, ADAM10, NOTCH1
